Pathway: S-adenosyl-L-methionine biosynthesis
Organism: Escherichia coli (strain K12 / DH10B)

Class: Amino-acid biosynthesis

Sub-pathway: S-adenosyl-L-methionine from L-methionine
Step 1 of 1: S-adenosylmethionine synthase, gene metK (ECDH10B_3117), UniProt B1XFA4, EC 2.5.1.6
  L-methionine + ATP + H2O = S-adenosyl-L-methionine + phosphate + diphosphate [RHEA:21080]
  Cofactors: Mg(2+), K(+)
  Location: Cytoplasm
  Function: Catalyzes the formation of S-adenosylmethionine (AdoMet) from methionine and ATP. The overall synthetic reaction is composed of two sequential steps, AdoMet formation and the subsequent tripolyphosphate hydrolysis which occurs prior to release of AdoMet from the enzyme.
  Evidence for the pathway: by sequence model
